GSTA3 (Homo sapiens): relations recorded in Comparative Toxicogenomics Database
Gene-to-gene relations here were derived automatically, often by joining two papers through a shared chemical. They need not mean that one gene acts on the other.

GSTA3 catalyses a step that follows the step catalysed by ABCC2 [PMID 21504230, 31348918]; CYP17A1 [PMID 16030167, 17194026, 18426392, 21427057, 23650189, 29100959]; SLCO1B1 [PMID 21504230, 23564645]; SLCO1B3 [PMID 17369605, 21504230, 25456266, 26134461].
GSTA3 catalyses a step that precedes the step catalysed by AGT [PMID 18426392, 23650189, 28235592]; AKR1C2 [PMID 11158055, 18426392, 23650189]; AKR1C3 [PMID 17950253, 18426392, 19010312, 20036328, 23650189, 25463305]; AKR1C4 [PMID 11158055, 18426392, 23650189]; AKR1D1 [PMID 18426392, 18624455, 23650189, 30928400]; ALPP [PMID 1495895, 18426392, 23650189]; CGA [PMID 18401014, 18426392, 19228890, 19603415, 20610540, 23650189 and 4 more]; CXCL8 [PMID 15780010, 18426392, 23650189]; CYP11B2 [PMID 12783697, 18426392, 23650189]; CYP19A1 [PMID 12568797, 12628686, 16030167, 16033851, 16039845, 16054388 and 5 more]; DHRS11 [PMID 18426392, 23650189, 30926317]; DHRS3 [PMID 18426392, 23650189, 25451588]; DHRS7 [PMID 18426392, 23650189, 24246760]; FSHB [PMID 15967414, 16837613, 17954979, 18426392, 19228890, 20660033 and 3 more]; GSTA2 [PMID 15077012, 18426392, 23650189]; HSD17B3 [PMID 17071532, 17158782, 18426392, 23650189]; HSD3B1 [PMID 16054388, 18426392, 23650189]; INHBA [PMID 18426392, 20660033, 23650189]; LHB [PMID 15525572, 15967414, 16303614, 16522735, 17379658, 17760987 and 9 more]; SRD5A1 [PMID 18426392, 23183084, 23650189, 25463305]; TGFB1 [PMID 18426392, 18635743, 23650189].
GSTA3 changes the state of ABCG5 [PMID 17055487, 18426392, 23650189]; ABCG8 [PMID 17055487, 18426392, 23650189]; AHR [PMID 10478797, 18426392, 23650189]; AR [PMID 12676605, 12730620, 15336702, 17021048, 17804755, 18426392 and 5 more]; BID [PMID 18426392, 22615136, 23482746, 23650189]; CASP3 [PMID 18426392, 23482746, 23650189]; CDK2 [PMID 18426392, 18850315, 23650189]; CDKN1A [PMID 18426392, 18850315, 23650189]; CDKN1B [PMID 18426392, 18850315, 23650189]; CHRNA4 [PMID 11517245, 18426392, 23650189]; CHRNB2 [PMID 11517245, 18426392, 23650189]; CRH [PMID 18426392, 20702571, 23650189]; CRHR1 [PMID 18426392, 20702571, 23650189]; CYP17A1 [PMID 14522586, 18426392, 23650189]; CYP19A1 [PMID 11522339, 18426392, 23650189]; CYP2C9 [PMID 18426392, 21768169, 23650189]; EDN1 [PMID 18426392, 21795739, 23650189]; ESR1 [PMID 18426392, 23650189, 33049310]; ESR2 [PMID 18426392, 19913605, 23650189, 33049310]; FOXO1 [PMID 18426392, 21768169, 23650189]; G6PC1 [PMID 18426392, 21768169, 23650189]; GH1 [PMID 15772906, 18426392, 23650189]; GNRH1 [PMID 10566683, 18426392, 23650189]; HNF4A [PMID 18426392, 21768169, 23650189]; HSD17B10 [PMID 18426392, 23650189, 25526675].
GSTA3 changes the state of IGF1 [PMID 15809018, 18426392, 23650189]; IGFBP1 [PMID 18426392, 20085912, 23650189, 26604029]; IGFBP2 [PMID 15809018, 18426392, 23650189]; IGFBP3 [PMID 15809018, 18426392, 23650189]; IL11 [PMID 18426392, 20074812, 23650189]; IL12A [PMID 18426392, 20130130, 23650189]; IL12B [PMID 18426392, 20130130, 23650189]; IL6 [PMID 16134523, 17000234, 18426392, 22546503, 23650189]; INHBA [PMID 17636213, 18426392, 23650189]; LEP [PMID 16048798, 18426392, 23650189]; MMP3 [PMID 16009159, 18426392, 23650189]; MMP7 [PMID 16009159, 18426392, 23650189]; NCOA1 [PMID 18426392, 21768169, 23650189]; NR1I2 [PMID 14613717, 16054614, 18426392, 21291553, 23650189, 33049310]; NR1I3 [PMID 18426392, 21768169, 23650189]; NR3C1 [PMID 16507850, 17509631, 18060946, 18426392, 23650189]; ORM1 [PMID 8946472, 16901474, 18426392, 23650189]; ORM2 [PMID 8946472, 18426392, 23650189]; PCK1 [PMID 18426392, 21768169, 23650189]; PGR [PMID 1544902, 4375319, 7414049, 14579009, 14667981, 15189034 and 10 more]; PPARG [PMID 18426392, 23650189, 33049310]; PRL [PMID 18426392, 20074812, 23650189, 26604029, 32004626]; PTK2 [PMID 18426392, 21933904, 23482746, 23650189]; SHBG [PMID 18426392, 23650189, 25349334]; TGFB1 [PMID 16403803, 18426392, 23650189].
GSTA3 changes the state of THRB [PMID 18426392, 23650189, 33049310]; VEGFA [PMID 16888808, 18426392, 23650189].
GSTA3 controls consumption of 17alpha-hydroxyprogesterone [PMID 18426392, 23650189]; androst-5-ene-3,17-dione [PMID 18426392, 23650189]; microcystin RR [PMID 23538035]; microcystin-LR [PMID 21504230]; nevirapine [PMID 27989146].
GSTA3 controls production of androst-4-ene-3,17-dione [PMID 18426392, 23650189]; progesterone [PMID 18426392, 23650189].
GSTA3 has its state changed by ABCC1 [PMID 12485947, 12504668, 15454730, 15498506, 15561710, 15595823 and 2 more]; ABCG2 [PMID 15454730, 15595823, 20332504]; AKR7A2 [PMID 15454730, 15595823, 22001351]; ATP7B [PMID 15454730, 15595823, 24368744]; BGN [PMID 15454730, 15595823, 35234341]; BMI1 [PMID 15454730, 15595823, 21445297]; CXCL8 [PMID 15454730, 15595823, 28238931]; CYP1A1 [PMID 15454730, 15595823, 35395335]; CYP1A2 [PMID 15454730, 15595823, 31102647]; CYP2C19 [PMID 15454730, 15595823, 31102647]; CYP2D6 [PMID 15454730, 15595823, 31102647]; CYP2E1 [PMID 10573527, 15454730, 15595823]; CYP3A4 [PMID 15454730, 15595823, 25451576, 27485346, 31102647]; CYP3A5 [PMID 15454730, 15595823, 26302866]; DEK [PMID 15454730, 15595823, 28558019]; EPO [PMID 15454730, 15595823, 22013135]; GCLC [PMID 11673643, 12504668, 15454730, 15595823, 16599007, 17724089 and 3 more]; GCLM [PMID 12975258, 15454730, 15595823, 17724089, 32715377]; GSK3B [PMID 15454730, 15595823, 25246272]; GSS [PMID 15454730, 15595823, 18487201]; GSTA1 [PMID 15454730, 15595823, 16890185]; GSTM1 [PMID 15454730, 15595823, 21925487, 25420021]; HMOX1 [PMID 15454730, 15595823, 15602829]; IL1B [PMID 10802230, 15454730, 15595823]; INS [PMID 15454730, 15595823, 26739624].
GSTA3 has its state changed by KEAP1 [PMID 15454730, 15595823, 21972102]; KLF4 [PMID 15454730, 15595823, 21833590]; MPO [PMID 15454730, 15595823, 31288001]; MYC [PMID 12226097, 15454730, 15595823]; NFE2L2 [PMID 11287661, 15454730, 15595823, 19608619, 20124447, 22546375 and 4 more]; NNMT [PMID 15454730, 15595823, 31909875]; NQO1 [PMID 15454730, 15595823, 19608619, 21034357]; OTUB1 [PMID 15454730, 15595823, 35234341]; PARK7 [PMID 15454730, 15595823, 18331584]; PDGFRB [PMID 15454730, 15595823, 29857117]; PON1 [PMID 15454730, 15595823, 20079818]; PON3 [PMID 15454730, 15595823, 20079818]; PTMA [PMID 15454730, 15595823, 19442654]; RFK [PMID 15454730, 15595823, 21308351]; SLC39A2 [PMID 15454730, 15595823, 18385089]; SLC7A11 [PMID 15454730, 15595823, 35234341]; SLCO1B1 [PMID 15454730, 15595823, 16479312]; SNCA [PMID 15454730, 15595823, 27026137, 27424009]; SOD2 [PMID 15130278, 15454730, 15595823]; TGFB1 [PMID 11260395, 14732287, 15454730, 15595823, 34769192]; TNF [PMID 9535218, 10802230, 15454730, 15595823, 20626112, 27793764]; TP53 [PMID 12967322, 15454730, 15595823]; TYR [PMID 15454730, 15595823, 20685355].
GSTA3 is affected by Aroclor 1254 [PMID 17851650, 23650126]; Arsenic Trioxide [PMID 20458559]; CGP 52608 [PMID 28238834]; KT 5720 [PMID 26049102]; Lactic Acid [PMID 30851411]; Nisoldipine [PMID 23769903]; aflatoxin B1 [PMID 21641981, 29327633]; atazanavir sulfate [PMID 32152650]; azaspiracid [PMID 28939011]; benzo[a]pyrene [PMID 19770486, 21569818, 25908611, 27901495, 30439556]; bilirubin IXalpha [PMID 20196124]; bucladesine [PMID 26049102]; butyric acid [PMID 30439556]; chenodeoxycholic acid [PMID 32152650, 33819548]; chlorophyllide [PMID 23769903]; copper(II) sulfate [PMID 19549813]; cyclosporin A [PMID 23308384, 32152650]; deoxycholic acid [PMID 32152650, 33819548]; dibenzo[a,l]pyrene; diclofenac [PMID 27183920]; dimethyl sulfoxide [PMID 35750087]; etacrynic acid [PMID 23769903]; flufenamic acid [PMID 23769903]; fumaraldehyde [PMID 35750087]; glutathione.
GSTA3 is affected by glycochenodeoxycholic acid [PMID 32152650, 33819548]; glycocholic acid [PMID 32152650, 33819548]; glycodeoxycholic acid [PMID 32152650, 33819548]; hexachlorophene [PMID 23769903]; menadione [PMID 20044591]; merbromin [PMID 23769903]; nefazodone [PMID 32152650]; nickel atom [PMID 24084258, 24768652]; paracetamol [PMID 33819548]; phenobarbital [PMID 19084549]; polycyclic arene [PMID 22579512]; reactive oxygen species [PMID 25800948]; sanguinarine [PMID 23769903]; tartrazine [PMID 33819548]; triclosan [PMID 33819548]; valproic acid [PMID 29154799].
GSTA3 is in a complex with RORA.